CPVL (carboxypeptidase, vitellogenic-like)
Signalling relations curated in SPIKE. Organism: Homo sapiens.

- Interacts with: PLRG1 (IP) [PMID 17353931]; NRBF2 (IP) [PMID 20562859]; MAP3K3 (Y2H) [PMID 14743216, 17145710]; CTNNBIP1 (IP) [PMID 17353931]